MDL 201053
Rattus norvegicus, Comparative Toxicogenomics Database, MeSH C057383

Interactions in context:
- MDL 201053 inhibits the reaction [Oxidopamine results in increased expression of CASP3 protein modified form] (PMID 28802652)
- MDL 201053 inhibits the reaction [Oxidopamine results in decreased expression of TH protein] (PMID 28802652)

Effects on cell and tissue processes:
- MDL 201053 inhibits the reaction [Oxidopamine results in increased positive regulation of autophagosome assembly], in Substantia Nigra, Neurons (PMID 28802652)
- MDL 201053 inhibits the reaction [Oxidopamine results in increased positive regulation of neuron apoptotic process], in Substantia Nigra, Neurons (PMID 28802652)
